MNXR162262: Phospholipase D (18:0/16:1(9Z)) (phosphatidylethanolamine)

Reaction: 1-octadecanoyl-2-9-hexadecenoyl-sn-glycerol-3-phosphate + ethanolamine = Phosphatidylethanolamine(18:0/16:1(9Z)) + H2O
Not balanced or not checked.
Compounds:
- 1-octadecanoyl-2-9-hexadecenoyl-sn-glycerol-3-phosphate (MNXM1093546; biggM:pa1801619Z)
- ethanolamine (MNXM218; chebi:57603), C2H8NO, charge 1, SMILES [NH3+]CCO
- Phosphatidylethanolamine(18:0/16:1(9Z)) (MNXM1093868; biggM:pe1801619Z)
- H2O (WATER; mnx:WATER), H2O, charge 0, SMILES [H]O[H]

The same reaction in each source database:
- BiGG PLDPE_STC_HDE_c (Phospholipase D (18:0/16:1(9Z)) (phosphatidylethanolamine)): Ethanolamine + H+ + 1-octadecanoyl-2-9-hexadecenoyl-sn-glycerol-3-phosphate = H2O H2O + Phosphatidylethanolamine(18:0/16:1(9Z))
